Pathway figure: Light Regulated CoWRKY15 Acts on CoSQS Promoter to Promote Squalene Synthesis in Camellia oleifera Seeds
Paper: Light Regulated CoWRKY15 Acts on CoSQS Promoter to Promote Squalene Synthesis in Camellia oleifera Seeds. Aori Li, et al. Int J Mol Sci. 2024 Oct;25(20). PMC11508267, F8

Caption: Schematic diagram of MVA synthesis pathway of squalene and pCoSQS expression regulated by transcription factor CoWRKY, light, and hormone
